fatty-acid peroxygenase
Rhea reaction RHEA:46028

Enzyme classification: EC 1.11.2.4, fatty-acid peroxygenase
Equation: tetradecanoate + H2O2 = (2R)-hydroxytetradecanoate + H2O
Left side:
- tetradecanoate: CHEBI:30807; formula C14H27O2, charge -1; SMILES CCCCCCCCCCCCCC(=O)[O-]
- H2O2 [hydrogen peroxide]: CHEBI:16240; formula H2O2, charge 0; SMILES OO
Right side:
- (2R)-hydroxytetradecanoate [(2R)-2-hydroxytetradecanoate]: CHEBI:85636; formula C14H27O3, charge -1; SMILES CCCCCCCCCCCC[C@@H](O)C(=O)[O-]
- H2O [water]: CHEBI:15377; formula H2O, charge 0; SMILES O
Reaction SMILES (left to right): CCCCCCCCCCCCCC(=O)[O-].[H]OO[H]>>CCCCCCCCCCCC[C@@H](O)C(=O)[O-].[H]O[H]
Status: approved, chemically balanced.
Specific form of: a 1,2-saturated fatty acid + H2O2 = a 2-hydroxy fatty acid + H2O (RHEA:48360)

Enzymes curated in Swiss-Prot (1 proteins, 1 organisms):
- Bacillus subtilis (strain 168): cypC, Fatty-acid peroxygenase (O31440; physiological direction left-to-right; experimental; PMID:10529095)

Literature: PMID:10529095
